Reaction: (-)-endo-fenchol + NAD(P) = NAD(P)H + (1R,4S)-fenchone
Not balanced or not checked.
Compounds:
- (-)-endo-fenchol (MNXM1371318; metacycM:CPD-685), C10H18O, charge 0, SMILES CC1(C)[C@H]2CC[C@](C)(C2)[C@@H]1O
- NAD(P) (MNXM137; metacycM:NAD-P-OR-NOP), C21H25N7O14P2*, charge -1, SMILES [*]O[C@@H]1[C@H](O)[C@@H](COP(=O)([O-])OP(=O)([O-])OC[C@H]2O[C@@H]([N+]3=CC=CC(C(N)=O)=C3)[C@H](O)[C@@H]2O)O[C@H]1N1C=NC2=C(N)N=CN=C21
- NAD(P)H (MNXM162231; metacycM:NADH-P-OR-NOP), C21H26N7O14P2*, charge -2, SMILES [*]O[C@@H]1[C@H](O)[C@@H](COP(=O)([O-])OP(=O)([O-])OC[C@H]2O[C@@H](N3C=CCC(C(N)=O)=C3)[C@H](O)[C@@H]2O)O[C@H]1N1C=NC2=C1N=CN=C2N
- (1R,4S)-fenchone (MNXM7920; chebi:36612), C10H16O, charge 0, SMILES CC1(C)C(=O)[C@]2(C)CC[C@H]1C2

The same reaction in each source database:
- MetaCyc: (-)-endo-fenchol + NAD(P)+ = D-fenchone + NAD(P)H + H+

Names: (-)-endo-fenchol dehydrogenase
EC numbers: 1.1.1.322 ((-)-endo-fenchol dehydrogenase)
Source identifiers: MetaCyc RXN-12955
MetaNetX MNXR196701
